MNXR169846: reaction in the MetaNetX namespace

Reaction: diphosphate (MNXM11) + a long-chain fatty acyl-AMP (MNXM490905) = ATP (MNXM3) + a long-chain fatty acid (MNXM726856)
Not balanced or not checked.
Compounds:
- diphosphate (MNXM11; chebi:33019), HO7P2, charge -3, SMILES [H]OP(=O)([O-])OP(=O)([O-])[O-]
- a long-chain fatty acyl-AMP (MNXM490905; chebi:136562), C11H12N5O8P*, charge -1, SMILES [*]C(=O)OP(=O)([O-])OC[C@H]1O[C@@H](N2C=NC3=C2N=CN=C3N)[C@H](O)[C@@H]1O
- ATP (MNXM3; chebi:30616), C10H12N5O13P3, charge -4, SMILES NC1=NC=NC2=C1N=CN2[C@@H]1O[C@H](COP(=O)([O-])OP(=O)([O-])OP(=O)([O-])[O-])[C@@H](O)[C@H]1O
- a long-chain fatty acid (MNXM726856; chebi:57560), CO2*, charge -1, SMILES [*]C(=O)[O-]

The same reaction in each source database:
- Rhea 52336: a long-chain fatty acid + ATP + H(+) = a long-chain fatty acyl-AMP + diphosphate
